Cimetidine
Musca domestica, Comparative Toxicogenomics Database, MeSH D002927

Interactions in context:
- Cimetidine inhibits the reaction [gamma-Aminobutyric Acid results in increased activity of HISCL1 protein] (PMID 27139242)
- Cimetidine inhibits the reaction [Histamine results in increased activity of HISCL1 protein] (PMID 27139242)
